A KEGG ortholog group

Functional classification:
- KEGG Orthology (KO) > Not Included in Pathway or Brite > Unclassified: genetic information processing > Viral proteins

The ortholog described above: Mycobacterium phage exonuclease
KEGG ortholog K27732
